A KEGG ortholog group

[Functional classification]
- KEGG Orthology (KO) > Not Included in Pathway or Brite > Unclassified: signaling and cellular processes > Structural proteins

Name of this ortholog: tetraspanin-11
KEGG ortholog K17352
Symbol: TSPAN11

[Genes in model organisms]
- Homo sapiens (human): TSPAN11
- Mus musculus (house mouse): Tspan11
- Drosophila melanogaster (fruit fly): Tsp74F
- Rattus norvegicus (rat): Tspan11
- Danio rerio (zebrafish): tspan11

[References]
- Han SY et al. Tsp66E, the Drosophila KAI1 homologue, and Tsp74F function to regulate ovarian follicle cell and wing development by stabilizing integrin localization. FEBS Lett 586:4031-7 (2012) doi:10.1016/j.febslet.2012.09.044
